Caption: The chemical structure of trypanothione (N1,N8-bis(glutathionyl)spermidine; T(SH)2) is depicted at the center. Synthesis: trypanothione synthetase catalyzes the ligation of two molecules of gluthatione to one of spermidine using the energy provided by two ATP molecules. Regeneration: trypanothione reductase maintains trypanothione in the reduced state at expenses of NADPH, which can be supplied by the oxidative phase of the pentose phosphate pathway via glucose 6-phosphate dehydrogenase. Utilization: reduced trypanothione is involved in multiple functions such as the detoxification of xenobiotics, cell proliferation, defense against oxidants and protein thiol-redox homeostasis. The multipurpose oxidoreductase tryparedoxin plays an important role catalyzing electron transfer from T(SH)2 to different molecular targets (e.g. peroxidases, ribonucleotide reductase and protein disulfides). G6P: glucose-6-phosphate, 6PGL: 6-phosphogluconolactone, T(SH)2: reduced trypanothione, TS2[ox]: oxidized trypanothione, NDPs: nucleosides diphosphate, dNDP: deoxinucleosides diphosphate, E-: electrophilic species, TS-E: trypanothione-electrophile adduct, ROOH: hydroperoxide, ONOOH: peroxynitrite, NO2-: nitrite.
Paper: Identification of Novel Chemical Scaffolds Inhibiting Trypanothione Synthetase from Pathogenic Trypanosomatids. Diego Benítez, et al. PLoS Negl Trop Dis. 2016 Apr;10(4):e0004617. PMC4829233, F1
Pathway figure: Identification of Novel Chemical Scaffolds Inhibiting Trypanothione Synthetase from Pathogenic Trypanosomatids
